Protein complexes predicted from mass spectrometry experiments, hu.MAP 3.0, confidence level 6 of 6 (1 is the highest)
Organism: Homo sapiens

Complex 14445.1: F12, AMBP, CFI, C8A, C8G, SERPINF2, C6, P31941, CFHR2, GSTM5, CFHR1, KYNU, PFKFB3, STEAP4, ABCA12, PDLIM2, FERMT1, PRSS27
Complex 14446.1: TSHB, ERC1, CBY2
Complex 14447.1: FGF2, IL7R, DHRS2, USF3, METTL8, GMEB2, GMEB1
Complex 14448.1: OR5C1, OR52B2
Complex 14449.1: KRABD3, TRIM27, KIF23, ZNF621, SHCBP1, ZNF563, MAP7D2, ASIC5, CRIM1
Complex 14450.1: MRPL12, MTFMT
Complex 14451.1: SLITRK3, PLEKHH3, PLCB1
Complex 14452.1: ASIP, ZNF784, SNX18
Complex 14453.1: SHTN1, PAFAH1B1, PAFAH1B2, CGNL1, PAFAH1B3, DIXDC1, FAM124A, CCSER1, NDEL1, CCSER2, NDE1
Complex 14454.1: PAK4, TNXB, PAK6
Complex 14455.1: CASTOR2, SEC31A, BCR, SEC13, SESN2, SEC16B, WDR24, MIOS
Complex 14456.1: WDR91, ARHGAP32, SLC25A20, USP1, OXSR1, PDCL, TARBP1, BLTP3A, SBF2, C2CD5, USP32, RIN3, IPO4, DNAJA4, CREB3L1, SLA2, FNDC3A, MMP24
Complex 14457.1: COMT, CLIP2
Complex 14458.1: BTN3A3, BTN3A1, CCL16, CCN5, CCK, ACRV1, NTF4, BTN3A2, TRIM68, TAOK3, EPG5
Complex 14459.1: SCHIP1, FGF13, KLF12
Complex 14460.1: ADCY9, TGFA, SPPL2A, FLRT3
Complex 14461.1: BMX, CASP7, CC2D1B
Complex 14462.1: APOC2, PHOSPHO1, XAGE3, RNPEPL1
Complex 14463.1: ECI2, ECH1, TRAF1, TRAF3, TRAF6
Complex 14464.1: NIN, CFAP53
Complex 14465.1: NADSYN1, LBHD1, CHIC2
Complex 14466.1: HSBP1, IQCC, CCHCR1
Complex 14467.1: TSHB, NXPH1, SP3
Complex 14468.1: CD81, ACTG2, CAPS, DNAJC14, ZC2HC1A, SLC7A7
Complex 14469.1: RPS6KB1, JAK3, MAP4K2, DELE1, STK35, MASTL, EIF2AK1, PLCE1
Complex 14470.1: EREG, ERGIC1, SELENOS
Complex 14471.1: RAB11FIP3, SEZ6, RAB11FIP4, TNIP2
Complex 14472.1: NPHP1, CDC25C, RPGRIP1L, RPGR, TRAIP
Complex 14473.1: PRRT4, PITPNM1, OSBP, RAB3GAP1, RASSF3, SLC22A15, USP33, OSBP2, OSBPL9, OSBPL10, PITPNM3, PITPNM2, VAPA, USP20
Complex 14474.1: NFKBIE, NFKB1, NFKBIA, NFKB2, RELB, RELA, REL, NFKBIB, NFKBID, ANKRD27
Complex 14475.1: BOLA3, FAHD2B, GLRX5, FAHD2A
Complex 14476.1: ARHGAP10, ARHGAP42, OPHN1, ENPP7, ANKS1B, ARHGAP26
Complex 14477.1: A6NIL8, IKBKB, CHUK, EPHB6, HSP90AA1, HSP90AB1, CTDSPL2, FKBP5, STK11, CDC37, CDC37L1, UNC45B, PDIK1L, STK35, CFAP54, MAP3K14, TSSK6, SRMS, AGO3, CDK11A, AKT3, IKBKG
Complex 14478.1: ARHGEF35, C16orf96, PIK3C2B, PTPRE, SHC1, NKX2-5, GRB2, SOS1, SOS2, ARHGEF5, GAREM2, SPATA2L, THEMIS, OR6Q1, GAREM1, CYLD, GLS2, ERRFI1, ASAP1, ALK, SPATA2
Complex 14479.1: EPHA3, EPHA8, EFNA5, EPHA7, EPHA10, RAB3C
Complex 14480.1: MFN2, UQCC6, MFN1
Complex 14481.1: C1QC, ANXA3, ST6GALNAC6
Complex 14482.1: LAT, BTC, ZDHHC20
Complex 14483.1: PCF11, SUPT4H1
Complex 14484.1: PIP, H3-4, USP53
